Organism: Homo sapiens
Source: CollecTRI2
Regulator class: transcription cofactor
Content: signed links from curated resources and from text mining of abstracts (ExTRI2); counts in brackets are statements of an increase or a decrease

Activated targets (45):
- PGR (progesterone receptor): ExTRI2 (2 up, 0 down); PMID 14517287, 27282881
- MCM7 (minichromosome maintenance complex component 7): ExTRI2; PMID 26728459
- IRAK1 (interleukin 1 receptor associated kinase 1): ExTRI2; PMID 33572095
- CCND1 (cyclin D1): ExTRI2; PMID 29674607
- CLDN1 (claudin 1): ExTRI2; PMID 32175399
- ICAM1 (intercellular adhesion molecule 1): ExTRI2; PMID 30272285
- VEGFB (vascular endothelial growth factor B): ExTRI2; PMID 32044963
- IL1B (interleukin 1 beta): ExTRI2; PMID 28421077
- GYPA (glycophorin A (MNS blood group)): ExTRI2; PMID 32849830
- ERAL1 (Era like 12S mitochondrial rRNA chaperone 1): ExTRI2; PMID 11250900
- CTNNB1 (catenin beta 1): ExTRI2 (2 up, 0 down); PMID 31892849, 31945347
- ESR2 (estrogen receptor 2): ExTRI2 (3 up, 0 down); PMID 12943696, 15351741, 27694140, 27282881
- HES1 (hes family bHLH transcription factor 1): ExTRI2; PMID 23396200
- SLC7A1 (solute carrier family 7 member 1): ExTRI2; PMID 11559547
- FGFR4 (fibroblast growth factor receptor 4): ExTRI2; PMID 35588797
- EIF4EBP1 (eukaryotic translation initiation factor 4E binding protein 1): ExTRI2 (3 up, 0 down); PMID 31892849
- PPARG (peroxisome proliferator activated receptor gamma): ExTRI2 (4 up, 1 down); PMID 31949848, 31714481, 30272285
- BCL2 (BCL2 apoptosis regulator): ExTRI2; PMID 29674607
- STAR (steroidogenic acute regulatory protein): ExTRI2; PMID 19188450
- MAPK14 (mitogen-activated protein kinase 14): ExTRI2; PMID 31945347
- MEF2C (myocyte enhancer factor 2C): ExTRI2; PMID 11713257
- NOS2 (nitric oxide synthase 2): ExTRI2; PMID 32175399
- TMPRSS2 (transmembrane serine protease 2): ExTRI2; PMID 20219889, 19463689
- AR (androgen receptor): ExTRI2 (5 up, 0 down); PMID 12350225, 16607388, 22022581
- MYC (MYC proto-oncogene, bHLH transcription factor): ExTRI2 (2 up, 0 down); PMID 17697116
- CYP19A1 (cytochrome P450 family 19 subfamily A member 1): ExTRI2; PMID 29674607
- CYP11A1 (cytochrome P450 family 11 subfamily A member 1): ExTRI2; PMID 29674607
- MAPK8 (mitogen-activated protein kinase 8): ExTRI2; PMID 32175399
- IFIT1B (interferon induced protein with tetratricopeptide repeats 1B): ExTRI2; PMID 32175399
- ACOD1 (aconitate decarboxylase 1): ExTRI2 (3 up, 0 down); PMID 37257722
- TAS2R64P (taste 2 receptor member 64, pseudogene): ExTRI2; PMID 16762838, 11818499
- TNF (tumor necrosis factor): ExTRI2 (3 up, 0 down); PMID 30272285, 19914718, 32175399
- INSR (insulin receptor): ExTRI2 (3 up, 0 down); PMID 24743795
- CASP3 (caspase 3): ExTRI2; PMID 32175399
- EREG (epiregulin): ExTRI2; PMID 15886699
- IL6 (interleukin 6): ExTRI2; PMID 30272285
- IFNB1 (interferon beta 1): ExTRI2; PMID 19914718
- CXCL10 (C-X-C motif chemokine ligand 10): ExTRI2; PMID 17267177
- TFF1 (trefoil factor 1): ExTRI2; PMID 11559547
- MC2R (melanocortin 2 receptor): ExTRI2; PMID 19188450
- ESR1 (estrogen receptor 1): ExTRI2 (7 up, 3 down); PMID 20153324, 27694140, 15351741, 12943696, 16848684, 11818499, 23907597, 12790809 and 1 more
- CDH2 (cadherin 2): ExTRI2; PMID 31945347
- NR3C1 (nuclear receptor subfamily 3 group C member 1): ExTRI2 (2 up, 0 down); PMID 12350225, 27282881
- TFRC (transferrin receptor): ExTRI2; PMID 32849830
- CCL2 (C-C motif chemokine ligand 2): ExTRI2; PMID 30272285

Repressed targets (20):
- ABCG2 (ATP binding cassette subfamily G member 2 (JR blood group)): ExTRI2; PMID 33000206
- APOL1 (apolipoprotein L1): ExTRI2 (0 up, 2 down); PMID 27073096, 19299565
- BAX (BCL2 associated X, apoptosis regulator): ExTRI2; PMID 29674607
- CD24 (CD24 molecule): ExTRI2; PMID 33000206
- CD44 (CD44 molecule (IN blood group)): ExTRI2; PMID 33000206
- CDKN1A (cyclin dependent kinase inhibitor 1A): ExTRI2; PMID 21152033
- CDKN1B (cyclin dependent kinase inhibitor 1B): ExTRI2; PMID 21152033
- CXCL3 (C-X-C motif chemokine ligand 3): ExTRI2; PMID 28193223
- H19 (H19 imprinted maternally expressed transcript): ExTRI2; PMID 20966046
- IGF2 (insulin like growth factor 2): ExTRI2; PMID 20966046
- IL10 (interleukin 10): ExTRI2; PMID 32175399
- LDHA (lactate dehydrogenase A): ExTRI2 (1 up, 1 down); PMID 33572095
- LRP2 (LDL receptor related protein 2): ExTRI2; PMID 22617749
- MIR146B (microRNA 146b): ExTRI2; PMID 33572095
- MIR148B (microRNA 148b): ExTRI2 (0 up, 2 down); PMID 30694702
- MYOD1 (myogenic differentiation 1): ExTRI2 (1 up, 1 down); PMID 20855289, 17011493
- PNPLA2 (patatin like domain 2, triacylglycerol lipase): ExTRI2 (2 up, 6 down); PMID 27759039, 30272285, 35354841
- POU5F1 (POU class 5 homeobox 1): ExTRI2 (1 up, 1 down); PMID 20943815, 33000206
- SOX2 (SRY-box transcription factor 2): ExTRI2; PMID 33000206
- TRPC1 (transient receptor potential cation channel subfamily C member 1): ExTRI2; PMID 32790741

Targets with no sign in the literature, given a positive sign by the database's default rules (9):
- CCL20 (C-C motif chemokine ligand 20): ExTRI2; PMID 20219889
- DIO2 (iodothyronine deiodinase 2): ExTRI2; PMID 20219889
- HGF (hepatocyte growth factor): ExTRI2; PMID 17062347
- NDUFB5 (NADH:ubiquinone oxidoreductase subunit B5): ExTRI2; PMID 34520769
- SLC2A12 (solute carrier family 2 member 12): ExTRI2; PMID 20219889
- SLC2A3 (solute carrier family 2 member 3): ExTRI2; PMID 20219889
- TBL1X (transducin beta like 1 X-linked): ExTRI2; PMID 20219889
- TGFB2 (transforming growth factor beta 2): ExTRI2; PMID 20219889
- TMEM65 (transmembrane protein 65): ExTRI2; PMID 24765583, 20219889

Regulator: SRA1 (steroid receptor RNA activator 1)
